EC 4.2.1.67: D-fuconate dehydratase (BRENDA)
Reaction: D-fuconate = 2-dehydro-3-deoxy-D-fuconate + H2O
Class: Lyases > Carbon-oxygen lyases > Hydro-lyases
Synonyms: Dehydratase, D-fuconate, D-fuconate dehydratase
BRENDA pathways: degradation of pentoses
KEGG pathways: Ascorbate and aldarate metabolism
MetaCyc pathways: L-arabinose degradation III; L-arabinose degradation IV; L-arabinose degradation V

Protein in Pseudomonas sp.: studied in [Anderson 1975, Dahms 1972]
Substrates and products in Pseudomonas sp.: D-Fuconate -> 2-Dehydro-3-deoxy-D-fuconate + H2O [Anderson 1975, Dahms 1972]; L-Arabonate -> 2-Keto-3-deoxy-L-arabonate + H2O [Anderson 1975, Dahms 1972]; not: L-fuconate, D-arabonate, D-galactonate, 6-iodo-6-deoxy-D-galactonate, D-ribonate, D-xylonate, D-lyxonate, D-mannonate, L-rhamnonate, D-gluconate, L-galactonate, L-gluconate, D-galactarate, D-glucarate, D-glucuronate, D-galacturonate, cellobionate [Anderson 1975, Dahms 1972]
Metals and ions in Pseudomonas sp.: Mg2+ (optimum: 20 mM, required) [Anderson 1975]
Activators (+) in Pseudomonas sp.: 2-mercaptoethanol (2.8 mM, activation) [Anderson 1975, Dahms 1972]; dithiothreitol (2.8 mM, activation) [Dahms 1972]; GSH (2.8 mM, activation) [Dahms 1972]
Inhibitors (-) in Pseudomonas sp.: CoCl2 (13.3 mM, 18% residual activity) [Anderson 1975]; CuSO4 (13.3 mM, 29% residual activity) [Anderson 1975]; EDTA [Anderson 1975]; FeSO4 (13.3 mM, 37% residual activity) [Anderson 1975]; NiCl2 (13.3 mM, 8% residual activity) [Anderson 1975]; ZnCl2 (13.3 mM, complete inactivation) [Anderson 1975]
KM in Pseudomonas sp.: 4 mM for D-fuconate [Anderson 1975, Dahms 1972]; 4.3 mM for L-arabonate [Anderson 1975, Dahms 1972]
Specific activity in Pseudomonas sp.: 2.33 µmol/min/mg [Anderson 1975]
pH optimum in Pseudomonas sp.: 7.1-7.4 [Anderson 1975, Dahms 1972]
Storage in Pseudomonas sp.: 0-4°C, 10% loss of activity after 1 week [Anderson 1975, Dahms 1972]; frozen, 24 h, 50% loss of activity [Anderson 1975, Dahms 1972]

References:
[Anderson 1975] Anderson, R.L.; Dahms, A.S. D-Fuconate dehydratase (1975), Methods Enzymol., 42C, 305-308.
[Dahms 1972] Dahms, A.S.; Anderson, R.L. D-Fucose metabolism in a pseudomonad. III. Conversion of D-fuconate to 2-keto-3-deoxy-D-fuconate by a dehydratase (1972), J. Biol. Chem., 247, 2233-2237.